Organism: Saccharomyces cerevisiae S288C
Source: Saccharomyces Genome Database

Activated targets (1):
- RPO21 (YDL140C), DNA-directed RNA polymerase II core subunit RPO21

Regulator: KIN28
Regulator gene: YDL108W, TFIIH complex serine/threonine-protein kinase subunit KIN28
